Reaction: Sulfide + Sulfate transporter <-> Protein-Sulfide complex (SABIO-RK)

Escherichia coli: enzyme, cysZ (P0A6J3). Source: The Escherichia coli CysZ is a pH dependent sulfate transporter that can be inhibited by sulfite (PMID 24657232).
  - Sulfide + Sulfate transporter => Protein-Sulfide complex